Pathway: UMP biosynthesis via de novo pathway
Organism: Yersinia pseudotuberculosis serotype I (strain IP32953)

Class: Pyrimidine metabolism

Sub-pathway: (S)-dihydroorotate from bicarbonate
Step 1 of 3: Carbamoyl phosphate synthase small chain, gene carA (YPTB0623), UniProt Q66ER8, EC 6.3.5.5
  hydrogencarbonate + L-glutamine + 2 ATP + H2O = carbamoyl phosphate + L-glutamate + 2 ADP + phosphate + 2 H(+) [RHEA:18633]
  L-glutamine + H2O = L-glutamate + NH4(+) [RHEA:15889]
  Function: Small subunit of the glutamine-dependent carbamoyl phosphate synthetase (CPSase). CPSase catalyzes the formation of carbamoyl phosphate from the ammonia moiety of glutamine, carbonate, and phosphate donated by ATP, constituting the first step of 2 biosynthetic pathways, one leading to arginine and/or urea and the other to pyrimidine nucleotides. The small subunit (glutamine amidotransferase) binds and cleaves glutamine to supply the large subunit with the substrate ammonia.
  Evidence for the pathway: by sequence model
Step 2 of 3: Aspartate carbamoyltransferase catalytic subunit, gene pyrB (YPTB3531), UniProt Q665I6, EC 2.1.3.2
  carbamoyl phosphate + L-aspartate = N-carbamoyl-L-aspartate + phosphate + H(+) [RHEA:20013]
  Function: Catalyzes the condensation of carbamoyl phosphate and aspartate to form carbamoyl aspartate and inorganic phosphate, the committed step in the de novo pyrimidine nucleotide biosynthesis pathway.
  Evidence for the pathway: by sequence model
Step 3 of 3: Dihydroorotase, gene pyrC (YPTB2482), UniProt Q669K2, EC 3.5.2.3
  (S)-dihydroorotate + H2O = N-carbamoyl-L-aspartate + H(+) [RHEA:24296]
  Cofactors: Zn(2+)
  Function: Catalyzes the reversible cyclization of carbamoyl aspartate to dihydroorotate.
  Evidence for the pathway: by sequence model

Sub-pathway: orotate from (S)-dihydroorotate (quinone route)
Step 1 of 1: Dihydroorotate dehydrogenase (quinone), gene pyrD (YPTB1439), UniProt Q66CG4, EC 1.3.5.2
  (S)-dihydroorotate + a quinone = orotate + a quinol [RHEA:30187]
  Cofactors: FMN
  Location: Cell membrane; Peripheral membrane protein
  Evidence for the pathway: by sequence model

Sub-pathway: UMP from orotate
Step 1 of 2: Orotate phosphoribosyltransferase, gene pyrE (YPTB0042), UniProt Q66GE0, EC 2.4.2.10
  orotidine 5'-phosphate + diphosphate = orotate + 5-phospho-alpha-D-ribose 1-diphosphate [RHEA:10380]
  Cofactors: Mg(2+)
  Evidence for the pathway: by sequence model
Step 2 of 2: Orotidine 5'-phosphate decarboxylase, gene pyrF (YPTB2149), UniProt Q66AI1, EC 4.1.1.23
  orotidine 5'-phosphate + H(+) = UMP + CO2 [RHEA:11596]
  Function: Catalyzes the decarboxylation of orotidine 5'-monophosphate (OMP) to uridine 5'-monophosphate (UMP).
  Evidence for the pathway: by sequence model
